Organism: Plasmodium falciparum 3D7
Source: Malaria Parasite Metabolic Pathways (MPMP)

Roles in the map and the genes that fill them:
- histone H2A: PF3D7_0617800
- histone H2A.Z: PF3D7_0320900 (H2A.Z)
- histone H2B: PF3D7_1105100
- histone H2Bv: PF3D7_0714000 (histone H2B variant)
- histone H3: PF3D7_0610400
- histone H3.3: PF3D7_0617900 (histone H3 variant)
- histone H4: PF3D7_1105000

The pathway described above is: Plasmodium falciparum histone acetylation and methylation

Category: Genetic Information Processing > Histones and their modifications
